# Operon: Mannose Uptake Inactivation IV (SMP0002197, PW002265)

Organism: Escherichia coli
Category: Protein

## Summary
The mannose operon is a polycistronic operon consisting of manX,manY, and manZ. At high concentrations of CAP, a CRP-cAMP DNA-binding transcriptional dual regulator binds either to a weak CAP site upstream from manX in the region -180 to -100, or to a class II promoter where CAP and NagC bind simultaneously allowing for the activation of transcription. There are two binding sites for the NagC repressor upstream from manX, one at -79 position and one at the -13 position. Other methods of repression of transcription of the manXYZ operon include the binding of a unmodified Cra DNA-binding transcriptional dual regulator, or a Mlc DNA-binding transcriptional repressor which binds to NagC and the CAP site.

## Reactions and transport
1. Protein mlc (mlc) => Protein mlc (mlc) (the change is not specified)

## Proteins
Protein mlc (mlc, P50456)